Candidate Homo sapiens genes, from OCR of the figure and alias matching: ABCD1

Caption: Peroxisomal β-oxidation of fatty acids and IBA. A, Fatty acids (green) and IBA (purple) are processed and transported to peroxisomes for catabolism through β-oxidation. Required enzyme activities are indicated in the center of the mechanism; known or predicted enzymes acting in each pathway are indicated outside the arrows. The enzyme converting IBA to IBA-CoA is unknown, and it is not clear if IBA is transported into peroxisome in the form of IBA or IBA-CoA. B, The complete degradation of C18:1Δ6-cis is shown as an example of pathways involved in catabolism of fatty acids with a cis-double bond on an even-numbered carbon. Auxiliary enzymes are in red. The first double bond of unsaturated fatty acids is always more than two carbons away from the CoA attachment site. Thus, at least one round of core β-oxidation is required to function upstream of auxiliary pathways in the metabolism of unsaturated fatty acids.
Paper: Metabolic Alterations in the Enoyl-CoA Hydratase 2 Mutant Disrupt Peroxisomal Pathways in Seedlings. Ying Li, et al. Plant Physiol. 2019 Aug;180(4):1860-1876. PMC6670076, F1
Pathway figure: Peroxisomal Beta-oxidation of fatty acids and IBA
